Caption: Modes of operations of mitochondrial complex II that lead to H2O2 production.
Paper: H2O2 Signalling Pathway: A Possible Bridge between Insulin Receptor and Mitochondria. Igor A Pomytkin. Curr Neuropharmacol. 2012 Dec;10(4):311-320. PMC3520041, Fig. (3)
Pathway figure: Modes of operations of mitochondrial complex II that lead to H2O2 production
